RHEA:44760: 2-methoxy-6-polyprenyl-1,4-benzoquinol methylase

Enzyme classification: EC 2.1.1.201, 2-methoxy-6-polyprenyl-1,4-benzoquinol methylase
Equation: 2-methoxy-6-(all-trans-nonaprenyl)benzene-1,4-diol + S-adenosyl-L-methionine = 5-methoxy-2-methyl-3-(all-trans-nonaprenyl)benzene-1,4-diol + S-adenosyl-L-homocysteine + H(+)
Left side:
- 2-methoxy-6-(all-trans-nonaprenyl)benzene-1,4-diol [2-methoxy-6-all-trans-nonaprenylhydroquinone]: CHEBI:84529; formula C52H80O3, charge 0; SMILES COc1cc(O)cc(C/C=C(\C)CC/C=C(\C)CC/C=C(\C)CC/C=C(\C)CC/C=C(\C)CC/C=C(\C)CC/C=C(\C)CC/C=C(\C)CCC=C(C)C)c1O
- S-adenosyl-L-methionine [S-adenosyl-L-methionine zwitterion]: CHEBI:59789; formula C15H23N6O5S, charge 1; SMILES C[S+](CC[C@H]([NH3+])C(=O)[O-])C[C@H]1O[C@@H](n2cnc3c(N)ncnc32)[C@H](O)[C@@H]1O
Right side:
- 5-methoxy-2-methyl-3-(all-trans-nonaprenyl)benzene-1,4-diol [2-methoxy-3-methyl-6-all-trans-nonaprenylhydroquinone]: CHEBI:84531; formula C53H82O3, charge 0; SMILES COc1cc(O)c(C)c(C/C=C(\C)CC/C=C(\C)CC/C=C(\C)CC/C=C(\C)CC/C=C(\C)CC/C=C(\C)CC/C=C(\C)CC/C=C(\C)CCC=C(C)C)c1O
- S-adenosyl-L-homocysteine [S-adenosyl-L-homocysteine zwitterion]: CHEBI:57856; formula C14H20N6O5S, charge 0; SMILES Nc1ncnc2c1ncn2[C@@H]1O[C@H](CSCC[C@H]([NH3+])C(=O)[O-])[C@@H](O)[C@H]1O
- H(+) [hydron]: CHEBI:15378; formula H, charge 1; SMILES [H+]
Reaction SMILES (left to right): COC1=C(O)C(C/C=C(\C)CC/C=C(\C)CC/C=C(\C)CC/C=C(\C)CC/C=C(\C)CC/C=C(\C)CC/C=C(\C)CC/C=C(\C)CCC=C(C)C)=CC(O)=C1.C[S+](CC[C@H]([NH3+])C(=O)[O-])C[C@H]1O[C@@H](N2C=NC3=C2N=CN=C3N)[C@H](O)[C@@H]1O>>COC1=C(O)C(C/C=C(\C)CC/C=C(\C)CC/C=C(\C)CC/C=C(\C)CC/C=C(\C)CC/C=C(\C)CC/C=C(\C)CC/C=C(\C)CCC=C(C)C)=C(C)C(O)=C1.NC1=NC=NC2=C1N=CN2[C@@H]1O[C@H](CSCC[C@H]([NH3+])C(=O)[O-])[C@@H](O)[C@H]1O.[H+]
Status: approved, chemically balanced.
Gene Ontology function: GO:0008425 2-methoxy-6-polyprenyl-1,4-benzoquinol methyltransferase activity
Cross-references: MetaCyc RXN-9242
Specific form of: a 2-methoxy-6-(all-trans-polyprenyl)benzene-1,4-diol + S-adenosyl-L-methionine = a 5-methoxy-2-methyl-3-(all-trans-polyprenyl)benzene-1,4-diol + S-adenosyl-L-homocysteine + H(+) (RHEA:28286)
